tiglylcarnitine
Mus musculus, Comparative Toxicogenomics Database, MeSH C104275

Effects on cell and tissue processes:
- [tris(chloroethyl)phosphate affects carnitine metabolic process] which results in increased abundance of tiglylcarnitine, in Liver (PMID 35780845)
